HDAC7
Organism: Homo sapiens
Identifier: Q8WUI4
Protein name: Histone deacetylase 7

Regulation collected from pathway and interaction resources:
PRKD1 (Serine/threonine-protein kinase D1) inhibits (majority of sources) or activates HDAC7 [HPRD, HPRD-phos, PhosphoPoint, PhosphoSite, REACH, RLIMS-P, SIGNOR, SPIKE, Sparser, Wang, dbPTM, iPTMnet, phosphoELM; PMID 15623513, 15738054, 16956611, 18669648, 18767875, 20068231, 16980613, 18509061, 18617643, 20166139, 22251793, 21680539, 28174229, 28577984, 17962809]
PRKD2 (Serine/threonine-protein kinase D2) activates HDAC7 [HPRD, IntAct, PhosphoPoint, PhosphoSite, SIGNOR, SPIKE; PMID 15623513, 17962809, 18692497]
MARK2 (Serine/threonine-protein kinase MARK2) inhibits HDAC7 [HPRD, PhosphoSite, SIGNOR, Sparser, iPTMnet, phosphoELM; PMID 16980613, 32818796]
BCORL1 (BCL-6 corepressor-like protein 1) activates HDAC7 [SIGNOR; PMID 17379597]
CASP8 (Caspase-8) activates HDAC7 [InnateDB, Wang; PMID 18458084]
MAP3K7 (Mitogen-activated protein kinase kinase kinase 7) inhibits HDAC7 [HPRD, PhosphoSite, SIGNOR, iPTMnet, phosphoELM; PMID 16980613]
PKD1 (Polycystin-1) acts on HDAC7 [HPRD, PhosphoSite, Sparser, iPTMnet, phosphoELM; PMID 21680539]
PPP2CA (Serine/threonine-protein phosphatase 2A catalytic subunit alpha isoform) activates HDAC7 [DEPOD, SIGNOR; PMID 18339811]
PPP2CB (Serine/threonine-protein phosphatase 2A catalytic subunit beta isoform) activates HDAC7 [DEPOD, SIGNOR; PMID 18339811]
PRKAA1 (5'-AMP-activated protein kinase catalytic subunit alpha-1) inhibits HDAC7 [SIGNOR, iPTMnet; PMID 21892142]
PRKAA1+PRKAA2+PRKAB1+PRKAB2+PRKAG1+PRKAG2+PRKAG3 complex inhibits HDAC7 [SIGNOR; PMID 21892142]
PRKAG2 (5'-AMP-activated protein kinase subunit gamma-2) acts on HDAC7 [SIGNOR; PMID 21892142]
PRKD3 (Serine/threonine-protein kinase D3) activates HDAC7 [SIGNOR; PMID 18692497]
Signalling regulators without a cited paper, each activates HDAC7: ARAF, CAMKK1 [Wang]
Signalling regulators without a cited paper, each acts on HDAC7: MARK1, MARK4 [HPRD, PhosphoSite, phosphoELM]; MARK3 [HPRD, PhosphoSite, iPTMnet, phosphoELM]
BCL6 (B-cell lymphoma 6 protein) represses transcription of HDAC7 [ARACNe-GTEx, JASPAR, ReMap, TRRUST, DoRothEA confidence A; PMID 11929873]
MECP2 (Methyl-CpG-binding protein 2) represses transcription of HDAC7 [GOA; PMID 25722434]
MEF2D (Myocyte-specific enhancer factor 2D) induces transcription of HDAC7 [TRRUST, DoRothEA confidence D; PMID 15171250]
NFKB1 (Nuclear factor NF-kappa-B p105 subunit) induces transcription of HDAC7 [ReMap, TRRUST, DoRothEA confidence B; PMID 21243522]
RELA (Transcription factor p65) induces transcription of HDAC7 [ARACNe-GTEx, TRRUST, DoRothEA confidence D; PMID 21243522]
SP1 (Transcription factor Sp1) induces transcription of HDAC7 [NTNU.Curated; PMID 20889501]
STAT1 (Signal transducer and activator of transcription 1-alpha/beta) induces transcription of HDAC7 [DoRothEA-A, ENCODE-proximal, ORegAnno, PAZAR, DoRothEA confidence A; PMID 22951020]
hsa-miR-1260a targets the mRNA of HDAC7 [miRTarBase; PMID 34256779]
hsa-miR-140 targets the mRNA of HDAC7 [miRTarBase; PMID 24530397]
Small molecules without a cited paper, each acts on HDAC7: 30323, 5311, 5352062, 6918638, 6918837 [CancerDrugsDB]
Dephosphorylation at Ser155 by PPP2CA [DEPOD, SIGNOR; PMID 18339811]; PPP2CB [DEPOD, SIGNOR; PMID 18339811]
Phosphorylation at Ser155 by PRKD1 [HPRD, KEA, PhosphoSite, REACH, RLIMS-P, SIGNOR, Sparser, phosphoELM; PMID 15623513, 16956611, 15738054, 18767875, 21680539, 28577984, 18509061, 18617643]; MARK2 [PhosphoSite, SIGNOR, Sparser; PMID 16980613, 32818796]; PPP2CA [SIGNOR; PMID 18339811]; PRKAA1 [SIGNOR; PMID 21892142]; MAP3K7 [PhosphoSite, SIGNOR; PMID 16980613]; PRKD3 [SIGNOR; PMID 18692497]; PRKD2 [SIGNOR; PMID 18692497]; PPP2CB [SIGNOR; PMID 18339811]; PRKAG2 [SIGNOR; PMID 21892142]; PRKAG1 [SIGNOR; PMID 21892142]; PRKAG3 [SIGNOR; PMID 21892142]; PRKAB1 [SIGNOR; PMID 21892142]; PRKAB2 [SIGNOR; PMID 21892142]; PRKAA2 [SIGNOR; PMID 21892142]
Dephosphorylation at Ser181 by PPP2CA [DEPOD, SIGNOR; PMID 18339811]; PPP2CB [DEPOD, SIGNOR; PMID 18339811]
Phosphorylation at Ser181 by PRKD1 [HPRD, KEA, REACH, RLIMS-P, SIGNOR, Sparser, dbPTM; PMID 15738054, 20068231, 16980613, 17962809]; PPP2CA [SIGNOR; PMID 18339811]; PPP2CB [SIGNOR; PMID 18339811]; PRKD2 [PhosphoSite]
Phosphorylation at Ser194 by PRKD1 [HPRD, PhosphoSite, phosphoELM; PMID 15623513, 16956611, 18767875]; MAP3K7 [HPRD, PhosphoSite, phosphoELM]; MARK2 [HPRD, PhosphoSite, phosphoELM]; MARK1 [HPRD, PhosphoSite, phosphoELM]; MARK3 [HPRD, PhosphoSite, phosphoELM]; MARK4 [HPRD, PhosphoSite, phosphoELM]; PKD1 [HPRD, PhosphoSite, phosphoELM]
Phosphorylation at Ser220 by PRKD1 [HPRD, PhosphoSite; PMID 15738054, 20068231]
Phosphorylation at Ser318 by PRKD1 [KEA; PMID 15623513]
Dephosphorylation at Ser321 by PPP2CA [DEPOD; PMID 18339811]; PPP2CB [DEPOD; PMID 18339811]
Phosphorylation at Ser321 by PRKD1 [KEA; PMID 15623513, 16956611]
Dephosphorylation at Ser358 by PPP2CA [SIGNOR; PMID 18339811]; PPP2CB [SIGNOR; PMID 18339811]
Phosphorylation at Ser358 by PRKD1 [KEA, PhosphoSite, REACH, SIGNOR, Sparser; PMID 15623513, 16956611, 15738054, 21680539, 28577984]; PPP2CA [SIGNOR; PMID 18339811]; PRKAA1 [SIGNOR; PMID 21892142]; PRKD3 [SIGNOR; PMID 18692497]; PRKD2 [SIGNOR; PMID 18692497]; PPP2CB [SIGNOR; PMID 18339811]; PRKAG2 [SIGNOR; PMID 21892142]; PRKAG1 [SIGNOR; PMID 21892142]; PRKAG3 [SIGNOR; PMID 21892142]; PRKAB1 [SIGNOR; PMID 21892142]; PRKAB2 [SIGNOR; PMID 21892142]; PRKAA2 [SIGNOR; PMID 21892142]
Phosphorylation at Ser397 by PRKD1 [HPRD, PhosphoSite, phosphoELM; PMID 15623513, 16956611, 18669648]
Dephosphorylation at Ser449 by PPP2CA [DEPOD; PMID 18339811]; PPP2CB [DEPOD; PMID 18339811]
Dephosphorylation at Ser486 by PPP2CA [SIGNOR; PMID 18339811]; PPP2CB [SIGNOR; PMID 18339811]
Phosphorylation at Ser486 by PRKD1 [PhosphoSite, REACH, SIGNOR, Sparser; PMID 15623513, 15738054, 18509061, 18617643, 21680539, 28174229, 28577984]; PPP2CA [SIGNOR; PMID 18339811]; PPP2CB [SIGNOR; PMID 18339811]
Phosphorylation at Ser525 by PRKD1 [HPRD, PhosphoSite, phosphoELM]
Binding partners, no direction known: BCL6 [HPRD, SPIKE; PMID 11929873, 12590135]; EGFR [HINT, IntAct, Lit-BM-17; PMID 24658140, 25402006, 31980649]; HDAC3 [HINT, HPRD, SPIKE, Wang; PMID 11466315, 23752268, 16189514]; HDAC9 [SPIKE, Wang; PMID 15194749]; MEF2A [HINT, Lit-BM-17; PMID 16956611, 16980305, 20590529, 22308472]; NCOR1 [HINT, SPIKE, Wang; PMID 11466315, 23752268, 12590135]; NCOR2 [HINT, HPRD; PMID 10640276, 23752268]; PPARD [HPRD, SPIKE; PMID 12970571, 16189514]; SFN [HINT, IntAct, SPIKE; PMID 18339811, 23752268, 15778465]; YWHAG [DOMINO, HINT, HPRD, IntAct, SPIKE; PMID 15324660, 17353931, 23752268, 33961781, 36931259, 17145710]; YWHAQ [HINT, HPRD, Lit-BM-17; PMID 15161933, 16956611, 23752268, 33961781, 16980613, 17369396]; YWHAZ [HINT, IntAct, SPIKE; PMID 15161933, 20224040, 23752268, 33961781]; ZBTB16 [HPRD, SPIKE; PMID 11929873, 16189514]

Intercellular roles and location: intracellular, receptor
NetPath pathways: Androgen receptor (AR); B cell receptor (BCR)